Transport Inner Membrane in Escherichia coli O83:H1 str. NRG 857C
Subsystem of iNRG857_1313, a genome-scale metabolic model of Escherichia coli O83:H1 str. NRG 857C. It holds 8 reactions and 6 genes.

- L-tartrate [periplasm] <=> L-tartrate [cytosol]. Tartrate facilitated transport periplasm, no gene assigned.
- (S)-Propane-1,2-diol [periplasm] <=> (S)-Propane-1,2-diol [cytosol]. (S)-Propane-1,2-diol facilitated transport (periplasm), encoded by NRG857_10145.
- Aminoimidazole-riboside [periplasm] <=> Aminoimidazole-riboside [cytosol]. Aminoimidazole riboside facilitated transport periplasm, no gene assigned.
- 4-Hydroxyphenylacetate [periplasm] + H+ [periplasm] => 4-Hydroxyphenylacetate [cytosol] + H+ [cytosol]. 4 hydroxyphenylacetate transport in via proton symport periplasm, encoded by NRG857_11390.
- 2 H+ [periplasm] + Oxaloacetate [periplasm] => 2 H+ [cytosol] + Oxaloacetate [cytosol]. Oxaloacetate transport via proton symport 2 H  periplasm, encoded by NRG857_17530.
- Cellobiose [periplasm] + Phosphoenolpyruvate [cytosol] => Cellobiose 6 phosphate [cytosol] + Pyruvate [cytosol]. Cellobiose transport via PEPPyr  periplasm, encoded by NRG857_07575 and NRG857_07580 and NRG857_07585.
- ATP [cytosol] + L Cystine [periplasm] + H2O [cytosol] => ADP [cytosol] + L Cystine [cytosol] + H+ [cytosol] + Phosphate [cytosol]. L cystine uptake via ABC system periplasm (EC 3.6.3.21), no gene assigned.
- Phosphoenolpyruvate [cytosol] + Salicin [periplasm] => Pyruvate [cytosol] + Salicin 6-phosphate [cytosol]. Salicin transport via PEPPyr  periplasm, encoded by NRG857_07575 and NRG857_07580 and NRG857_07585.

Genes: NRG857_10145, NRG857_11390, NRG857_17530, NRG857_07575, NRG857_07580, NRG857_07585